Cytochrome-C-ox (cpd18072) in ModelSEED biochemistry

formula C42H42FeN8O8R4S2, charge 0

Formed in:
- 0.5 O2 [inside] + 4 H+ [inside] + 3 Cytochrome-C-red [inside] <=> H2O [inside] + 2 H+ [outside] + 3 Cytochrome-C-ox [inside] (rxn14415)
- 0.5 O2 [inside] + 6 H+ [inside] + Cytochrome-C-red [inside] <=> H2O [inside] + 4 H+ [outside] + Cytochrome-C-ox [inside] (rxn14416)
- 3 H+ [outside] + Nitrate [inside] + Cytochrome-C-red [inside] <=> H2O [inside] + Nitrite [inside] + Cytochrome-C-ox [inside] (rxn14427)
- H2O + NO + Cytochrome-C-red <=> H+ + Nitrite + Cytochrome-C-ox (rxn14428)
- H+ + APS + Cytochrome-C-red <=> AMP + Sulfite + Cytochrome-C-ox (rxn48578)
- 6 H+ + Sulfite + 3 Cytochrome-C-red <=> 3 H2O + H2S + 3 Cytochrome-C-ox (rxn48579)
- 2 O2 + 8 H+ + 4 Cytochrome-C-red <=> 4 H2O + 4 Cytochrome-C-ox (rxn48584)
Consumed in:
- Ubiquinol-8 [inside] + Cytochrome-C-ox [inside] <=> 2 H+ [outside] + Ubiquinone-8 [inside] + Cytochrome-C-red [inside] (rxn14412)
- Menaquinol 8 [inside] + Cytochrome-C-ox [inside] <=> 2 H+ [outside] + Menaquinone 8 [inside] + Cytochrome-C-red [inside] (rxn14414)
- 4 H2 [outside] + 4 Cytochrome-C-ox [inside] <=> 8 H+ [outside] + 4 Cytochrome-C-red [inside] (rxn48577)
- Cytochrome-C-ox + Reduced-Rusticyanins <=> Cytochrome-C-red + Oxidized-Rusticyanins (rxn48582)
- 5 H2O [inside] + H2S2O3 [inside] + 4 Cytochrome-C-ox [inside] <=> 2 Sulfate [inside] + H+ [inside] + 10 H+ [outside] + 4 Cytochrome-C-red [inside] (rxn48583)
- 2 H2S2O3 + Cytochrome-C-ox <=> 2 H+ + Tetrathionate + Cytochrome-C-red (rxn48585)
- 10 H2O [inside] + Tetrathionate [inside] + 7 Cytochrome-C-ox [inside] <=> 4 Sulfate [inside] + 20 H+ [outside] + 7 Cytochrome-C-red [inside] (rxn48586)